Organism: Brucella abortus (strain 2308)

Member: tRNA-cytidine(32) 2-sulfurtransferase, gene ttcA (BAB1_0852), UniProt Q2YNH1, EC 2.8.1.-
  cytidine(32) in tRNA + S-sulfanyl-L-cysteinyl-[cysteine desulfurase] + AH2 + ATP => 2-thiocytidine(32) in tRNA + L-cysteinyl-[cysteine desulfurase] + A + AMP + diphosphate + H(+) [RHEA:57048]
  Cofactors: Mg(2+), [4Fe-4S] cluster
  Location: Cytoplasm
  Function: Catalyzes the ATP-dependent 2-thiolation of cytidine in position 32 of tRNA, to form 2-thiocytidine (s(2)C32). The sulfur atoms are provided by the cysteine/cysteine desulfurase (IscS) system.
  Evidence for the pathway: by sequence model

Pathway: tRNA modification in Brucella abortus (strain 2308).
